2-methyl-2H-pyrazole-3-carboxylic acid (2-methyl-4-o-tolylazophenyl)amide
Cavia porcellus, Comparative Toxicogenomics Database, MeSH C511621

Interactions in context:
- 2-methyl-2H-pyrazole-3-carboxylic acid (2-methyl-4-o-tolylazophenyl)amide binds to and results in decreased activity of AHR protein (PMID 20634293)
- 2-methyl-2H-pyrazole-3-carboxylic acid (2-methyl-4-o-tolylazophenyl)amide inhibits the reaction [Tetrachlorodibenzodioxin binds to and results in increased activity of AHR protein] (PMID 20634293)
- 2-methyl-2H-pyrazole-3-carboxylic acid (2-methyl-4-o-tolylazophenyl)amide inhibits the reaction [Tetrachlorodibenzodioxin results in increased expression of AHR protein modified form] (PMID 20634293)
